# cg0646 regulon

Organism: Corynebacterium glutamicum ATCC 13032
Source: Abasy Atlas

Repressed targets (10):
- cg0637, betaine aldehyde dehydrogenase (BADH) oxidoreductase: weak evidence
- cg0636, membrane protein: weak evidence
- cg0640, ferredoxin: weak evidence
- cg0641, short-chain dehydrogenase: weak evidence
- cg0644: weak evidence
- cg0645, cytochrome P450: weak evidence
- cg0639, ferredoxin reductase: weak evidence
- cg0638, hypothetical protein: weak evidence
- creA (cg0635), NAD-dependent aldehyde dehydrogenase: weak evidence
- cg0642: weak evidence
